Pathway: alpha-ribazole biosynthesis
Organism: Azoarcus olearius

Class: Nucleoside biosynthesis

Sub-pathway: alpha-ribazole from 5,6-dimethylbenzimidazole
Step 1 of 2: Nicotinate-nucleotide--dimethylbenzimidazole phosphoribosyltransferase, gene cobT (azo3560), UniProt A1KBH0, EC 2.4.2.21
  5,6-dimethylbenzimidazole + nicotinate beta-D-ribonucleotide = alpha-ribazole 5'-phosphate + nicotinate + H(+) [RHEA:11196]
  Evidence for the pathway: by sequence model
